# C1y-C2x:C8y-*:C1x+N1y-C1x+N2y; N1y-N2y:*-*:C1a+C1x+C1y-C1a+C1x+C2x
KEGG reaction class RC00794 (atom-type changes at the reaction centre, the different atoms and the matched atoms)

## Substrate-product pairs
  Nicotine / 1-Methylpyrrolinium

## Reactions
  Nicotine + CO2 + H+ <=> 1-Methylpyrrolinium + Nicotinate (R02861)

## Pathways
  Nicotinate and nicotinamide metabolism (rn00760)
  Tropane, piperidine and pyridine alkaloid biosynthesis (rn00960)
  Metabolic pathways (rn01100)
  Biosynthesis of secondary metabolites (rn01110)
